# UDP-alpha-D-glucuronate:dolichyl phosphate glucuronosyltransferase (configuration-inverting)
KEGG reaction R12100

Equation:
UDP-glucuronate + Archaeal dolichyl alpha-D-glucosyl phosphate <=> UDP + Archaeal dolichyl beta-D-glucuronosyl-(1->4)-alpha-D-glucosyl phosphate

Compounds:
UDP (C00015, C9H14N2O12P2)
UDP-glucuronate (C00167, C15H22N2O18P2)
Archaeal dolichyl beta-D-glucuronosyl-(1->4)-alpha-D-glucosyl phosphate (C21902, C32H55O15P(C5H8)n)
Archaeal dolichyl alpha-D-glucosyl phosphate (C22506, C26H47O9P(C5H8)n)

Substrate-product pairs:
UDP / UDP-glucuronate (RC00005)
Archaeal dolichyl beta-D-glucuronosyl-(1->4)-alpha-D-glucosyl phosphate / Archaeal dolichyl alpha-D-glucosyl phosphate (RC00049)

Enzymes:
glucosyl-dolichyl phosphate glucuronosyltransferase (EC 2.4.1.356)

Cross-references:
RHEA: 56163
